Automatic matches of the figure's words to Homo sapiens gene names (unchecked): SNPH, LRP1, NOX3, PAK5, ARF1

Caption: Schematic diagram illustrating mitochondrial transport during homeostasis and under ischemic stroke condition.Mitochondrial transport, which includes anterograde transport, retrograde transport, and anchoring mechanisms, is essential for maintaining the distribution and function of mitochondria within cells. Mitochondrial outer proteins Miro1 and Miro2 facilitate both anterograde and retrograde transport by linking to proteins such as Milton and TRAK1/2, connecting them to the molecular motors KIF5 and Dynein. Mitochondria are anchored and stabilized in specific cellular regions through proteins such as SNPH, ensuring a sustained energy supply to areas with high energy demand and enhancing local signal transmission. The cAMP-PKA-KIF5 and Armcx1-Miro1 signaling pathways promote mitochondrial anterograde transport and support regeneration in the central nervous system. Under ischemic conditions, reprogramming the Akt-PAK5 pathway leads to the phosphorylation of SNPH, reversing the anchoring mechanism. This process accelerates the replacement and clearance of damaged mitochondria. Astrocytes play a crucial role in mitochondrial quality control; specifically, astrocytic LRP1 promotes the transfer of healthy mitochondria to neurons and aids in recovery from ischemic stroke by inhibiting ARF1 lactylation. Furthermore, astrocytes enhance NO generation through NOX3, which modifies Miro2 via S-nitrosylation, ultimately inhibiting the retrograde transport of mitochondria. Black thick arrows (pointing right) represent anterograde transport; black thick arrows (pointing left) represent retrograde transport; black T-shaped arrow represents an inhibitory effect; black thin arrows represent molecular signaling pathways. Akt: Protein kinase B; ARF1: ADP-ribosylation factor 1; cAMP: cyclic adenosine monophosphate; IS: ischemic stroke; KIF5: kinesin family member 5; LRP1: LDL receptor related protein 1; Milton: trafficking kinesin-binding protein; NO: nitric oxide; NOX3: NADPH oxidase 3; PAK5: p21-activated kinase 5; PKA: protein kinase A; SNPH: syntaphilin; TRAK1/2: trafficking kinesin-binding protein 1/2
Paper: Modulation of mitochondrial dysfunction: Mechanisms and strategies for the use of natural products to treat stroke. Na Qin, et al. Neural Regen Res. 2026 Jun;21(6). PMC13211836, F3
Pathway figure: Schematic diagram illustrating mitochondrial transport during homeostasis and under ischemic stroke condition
